FCHSD2 (FCH and double SH3 domains 2)
Signalling relations curated in SPIKE. Organism: Homo sapiens.

Upstream: CREB1 activates (+) FCHSD2 by transcription regulation. CREB1 TF target genes [Sherman 2010, PMID 20864035]
Interacts with: CCDC85B (Y2H) [PMID 16189514]; MAGI1 (Y2H) [PMID 14627983]